Caption: Hypothetical model for posttranscriptional iron regulation mediated by RNA-protein interactions in T. vaginalis using the tvcp4 gene as a model. (a) Under iron-rich condition no RPC formation is observed due to that TvACTN3 and TvACT interact showing their typical functions as cytoskeleton proteins and TvHSP70 is degraded possible through the ubiquitin-proteasome pathway; thus, the tvcp4 mRNA is translated; (b) Under iron-depleted conditions, TvACTN3 and TvACT do not interact, TvHSP70 is stable and all proteins moonlight by acquiring a new function as RNA-binding proteins that interact with IRE-like tvcp4 hairpin structure and blocking translation of tvcp4 mRNA.
Paper: RNA-Binding Proteins in Trichomonas vaginalis: Atypical Multifunctional Proteins Involved in a Posttranscriptional Iron Regulatory Mechanism. Elisa E. Figueroa-Angulo, et al. Biomolecules. 2015 Dec;5(4):3354-3395. PMC4693282, F11
Pathway figure: Hypothetical model for posttranscriptional iron regulation mediated by RNA-protein interactions in T
